Enzyme: glyceraldehyde-3-phosphate dehydrogenase [NAD(P)+]
EC 1.2.1.90
Class: Oxidoreductases > Acting on the aldehyde or oxo group of donors > With NAD+ or NADP+ as acceptor
Systematic name: D-glyceraldehyde-3-phosphate:NAD(P)+ oxidoreductase
Also called: non-phosphorylating glyceraldehyde-3-phosphate dehydrogenase (ambiguous); GAPN

## Reaction
  D-glyceraldehyde 3-phosphate + NAD(P)+ + H2O = 3-phospho-D-glycerate + NAD(P)H + 2 H+

## Reactions in KEGG
  D-Glyceraldehyde 3-phosphate + NADP+ + H2O <=> 3-Phospho-D-glycerate + NADPH + H+ (R01058)
  D-Glyceraldehyde 3-phosphate + NAD+ + H2O <=> 3-Phospho-D-glycerate + NADH + H+ (R10860)

## Substrates
  D-glyceraldehyde 3-phosphate; NAD+; NADP+; H2O

## Products
  3-phospho-D-glycerate; NADH; NADPH; H+

## Pathways
  Glycolysis / Gluconeogenesis (map00010)
  Pentose phosphate pathway (map00030)
  Metabolic pathways (map01100)
  Microbial metabolism in diverse environments (map01120)

## Comment
  The enzyme is part of the modified Embden-Meyerhof-Parnas pathway of the archaeon Thermoproteus tenax. cf. EC 1.2.1.9 [glyceraldehyde-3-phosphate dehydrogenase (NADP+)].

## Orthologs
  glyceraldehyde-3-phosphate dehydrogenase [NAD(P)+] (gapN, K18978)

## History
  EC 1.2.1.90 created 2014

## References
  Brunner NA et al. NAD+-dependent glyceraldehyde-3-phosphate dehydrogenase from Thermoproteus tenax. The first identified archaeal member of the aldehyde dehydrogenase superfamily is a glycolytic enzyme with unusual regulatory properties. J Biol Chem 273:6149-56 (1998) PMID:9497334
  Brunner NA et al. Role of two different glyceraldehyde-3-phosphate dehydrogenases in controlling the reversible Embden-Meyerhof-Parnas pathway in Thermoproteus tenax: regulation  on protein and transcript level. Extremophiles 5:101-9 (2001) PMID:11354453
  Pohl E et al. The crystal structure of the allosteric non-phosphorylating glyceraldehyde-3-phosphate dehydrogenase from the hyperthermophilic archaeum Thermoproteus tenax. J Biol Chem 277:19938-45 (2002) PMID:11842090
  Lorentzen E et al. Structural Basis of allosteric regulation and substrate specificity of the non-phosphorylating glyceraldehyde 3-Phosphate dehydrogenase from Thermoproteus tenax. J Mol Biol 341:815-28 (2004) PMID:15288789
